MCAT, malonyl CoA:ACP acyltransferase (mitochondrial) (Macaca mulatta)

Lipid-related gene in the LIPID MAPS Proteome Database (LMP014352). Gene ID 711556. UniProt F6SUC4.

Synonyms: MT;
Alternate names: malonyl-CoA-acyl carrier protein transacylase, mitochondrial; mitochondrial malonyltransferase;
Map Location: chromosome:10
KEGG pathways: Fatty acid biosynthesis; Fatty acid biosynthesis, initiation; Fatty acid metabolism; Metabolic pathways
GO function: [acyl-carrier-protein] S-malonyltransferase activity (IEA); poly(A) RNA binding (IEA)
GO component: mitochondrion (IEA)
Domains: Acyl transferase; Acyl transferase domain; Acyl transferase/acyl hydrolase/lysophospholipase; Malonyl-CoA ACP transacylase, ACP-binding